MNXR165448: phosphatidylethanolamine N-methyltransferase

Reaction: S-adenosyl-L-homocysteine + H(+) + a 1,2-diacyl-sn-glycero-3-phospho-N-methylethanolamine = a 1,2-diacyl-sn-glycero-3-phosphoethanolamine + S-adenosyl-L-methionine
Mass and charge balanced.
Compounds:
- S-adenosyl-L-homocysteine (MNXM1102167; chebi:57856), C14H20N6O5S, charge 0, SMILES NC1=NC=NC2=C1N=CN2[C@@H]1O[C@H](CSCC[C@H]([NH3+])C(=O)[O-])[C@@H](O)[C@H]1O
- H(+) (MNXM1; mnx:PROTON), H, charge 1, SMILES [H+]
- a 1,2-diacyl-sn-glycero-3-phospho-N-methylethanolamine (MNXM32126; chebi:64573), C8H14NO8P*2, charge 0, SMILES [*]C(=O)OC[C@H](COP(=O)([O-])OCC[NH2+]C)OC([*])=O
- a 1,2-diacyl-sn-glycero-3-phosphoethanolamine (MNXM1108118; chebi:64612), C7H12NO8P*2, charge 0, SMILES [*]C(=O)OC[C@H](COP(=O)([O-])OCC[NH3+])OC([*])=O
- S-adenosyl-L-methionine (MNXM1363767; chebi:59789), C15H23N6O5S, charge 1, SMILES C[S+](CC[C@H]([NH3+])C(=O)[O-])C[C@H]1O[C@@H](N2C=NC3=C2N=CN=C3N)[C@H](O)[C@@H]1O
EC numbers: 2.1.1.17 (phosphatidylethanolamine N-methyltransferase)

The same reaction in each source database:
- Rhea 11164: a 1,2-diacyl-sn-glycero-3-phosphoethanolamine + S-adenosyl-L-methionine = a 1,2-diacyl-sn-glycero-3-phospho-N-methylethanolamine + S-adenosyl-L-homocysteine + H(+)
